Polycyclic Aromatic Hydrocarbons
Rattus norvegicus, Comparative Toxicogenomics Database, MeSH D011084

Polycyclic Aromatic Hydrocarbons affects the expression of mRNA:
- Acta1, Actg1, Arpc1b, Arpc5, Calm1, Col2a1, Cyfip1, Fcgr2a, Fn1, Hspa8, Mapk1, Pkm, Ppp1ca, Ptpn6, Rap1b, Rbm6, Rpl21, Rplp1, Rps14, Rps2, Spp1 (PMID 21133357)
- Bmal1, Cdk1, Dnmt3a, Dnmt3b, Hmgcs2, Map4k2, Per3, Scd2, Syvn1 (PMID 23147375)

Polycyclic Aromatic Hydrocarbons results in increased expression of mRNA:
- Cyp1a1, Fgf9, Il1a (PMID 16002475)
- Cyp1a2 (PMID 3379039)

Polycyclic Aromatic Hydrocarbons results in increased expression of protein:
- Chat (PMID 28049045)

Polycyclic Aromatic Hydrocarbons results in decreased expression of protein:
- Gja1 (PMID 23085979)

Interactions in context:
- Polycyclic Aromatic Hydrocarbons results in increased expression of and results in increased activity of CYP1A1 protein (PMID 15742974)

Effects on cell and tissue processes:
- Polycyclic Aromatic Hydrocarbons results in decreased negative regulation of cell population proliferation, in Neural Stem Cells, Cells, Cultured (PMID 28049045)
- Polycyclic Aromatic Hydrocarbons results in decreased negative regulation of cell population proliferation, in PC12 Cells (PMID 28049045)
- Polycyclic Aromatic Hydrocarbons results in decreased positive regulation of cell size, in PC12 Cells (PMID 28049045)
- Polycyclic Aromatic Hydrocarbons results in increased positive regulation of exosomal secretion, in Plasma (PMID 31368503)
- Polycyclic Aromatic Hydrocarbons results in decreased positive regulation of glial cell differentiation, in Neural Stem Cells, Cells, Cultured (PMID 28049045)
- Polycyclic Aromatic Hydrocarbons results in increased positive regulation of neuron differentiation, in Neural Stem Cells, Cells, Cultured (PMID 28049045)
